# Cytochrome c1, heme protein, mitochondrial (gene CYC1, UniProt P00125, BMDBP00023)

Organism: Bos taurus
Type: enzyme
EC: 7.1.1.8
General function: Energy production and conversion
Specific function: This is the heme-containing component of the cytochrome b-c1 complex, which accepts electrons from Rieske protein and transfers electrons to cytochrome c in the mitochondrial respiratory chain.

## Associated metabolites
Iron; Heme